Causal activity model. Organism: Mus musculus.

1. L-alanine:2-oxoglutarate transaminase activity, enabled by Gpt2 [PMID 37414778]
   pyruvate + L-glutamate(1-) => 2-oxoglutarate(2-) + L-alanine zwitterion
   occurs in: mitochondrial matrix [PMID 37414778]
   part of: L-alanine biosynthetic process (primary output L-alanine zwitterion) [PMID 37414778]

Gene products: Gpt2

Model: L-alanine biosynthetic process from pyruvate (Mouse)